Pathway: glycine biosynthesis
Organism: Escherichia coli O139:H28 (strain E24377A / ETEC)

Class: Amino-acid biosynthesis

Sub-pathway: glycine from L-serine
Step 1 of 1: Serine hydroxymethyltransferase, gene glyA (EcE24377A_2836), UniProt A7ZPZ4, EC 2.1.2.1
  (6R)-5,10-methylene-5,6,7,8-tetrahydrofolate + glycine + H2O = (6S)-5,6,7,8-tetrahydrofolate + L-serine [RHEA:15481]
  Cofactors: pyridoxal 5'-phosphate
  Location: Cytoplasm
  Evidence for the pathway: by sequence model
